BSPRY (Homo sapiens): relations recorded in Comparative Toxicogenomics Database
Gene-to-gene relations here were derived automatically, often by joining two papers through a shared chemical. They need not mean that one gene acts on the other.

BSPRY has its expression controlled by NOG [PMID 27188386]; TGFB1 [PMID 30165855].
BSPRY is affected by 17beta-estradiol [PMID 30165855]; CGP 52608 [PMID 28238834]; Lactic Acid [PMID 30851411]; atrazine [PMID 22378314, 31315571]; belinostat [PMID 27188386]; benzo[a]pyrene [PMID 27901495]; butanal [PMID 26079696]; calcitriol [PMID 26485663]; dorsomorphin [PMID 27188386]; entinostat [PMID 26272509, 27188386]; formaldehyde [PMID 23649840]; mercury dibromide [PMID 27188386]; panobinostat [PMID 26272509, 27188386]; perfluorohexanesulfonic acid [PMID 25812627]; perfluorooctanoic acid [PMID 25812627]; silicon dioxide [PMID 23806026]; sodium arsenite [PMID 29301061]; trichostatin A [PMID 24935251]; valproic acid [PMID 24383497, 26272509, 27188386, 29154799].
BSPRY is in a complex with RORA.